# BHLHA15
Organism: Homo sapiens
Identifier: Q7RTS1
Protein name: Class A basic helix-loop-helix protein 15

Regulation collected from pathway and interaction resources:
- XBP1 (X-box-binding protein 1) induces transcription of BHLHA15 [ExTRI, NTNU.Curated; PMID 20816838]
- Binding partners, no direction known: BHLHA15 [HINT, HPRD; PMID 9073453, 9482738]

Intercellular roles and location: intracellular